Bremelanotide acetate (USAN)
KEGG drug D11629
Also called: Vyleesi (TN)

Properties:
  Formula: C50H68N14O10. C2H4O2
  Exact mass: 1084.5454
  Mol weight: 1085.21

Efficacy:
  Melanocortin receptor agonist

Targets:
  MC4R
  MC1R

Pathways of the targets:
  Neuroactive ligand-receptor interaction (hsa04080)
  Melanogenesis (hsa04916)

Classification:
  Anatomical Therapeutic Chemical (ATC) classification > G GENITO URINARY SYSTEM AND SEX HORMONES > G02 OTHER GYNECOLOGICALS > G02C OTHER GYNECOLOGICALS > G02CX Other gynecologicals > G02CX05 Bremelanotide
  USP drug classification > Sexual Disorder Agents > Sexual Disorder Agents (Female) > Bremelanotide
  Target-based classification of drugs > G Protein-coupled receptors > Rhodopsin family > Melanocortin > MC1R
  Target-based classification of drugs > G Protein-coupled receptors > Rhodopsin family > Melanocortin > MC4R

Comment:
  Treatment of premenopausal women with acquired, generalized hypoactive sexual desire disorder (HSDD)
  ATC code: G02CX05
  Chemical structure group: DG03063
  Product (DG03063): D11629<US>

Cross-references:
  CAS: 1607799-13-2
  PubChem: 405226496
